# TGF-beta signaling pathway - Homo sapiens (human)
KEGG pathway hsa04350
Organism: Homo sapiens (human) (Eukaryotes > Animals > Mammals > Primates)
Class: Environmental Information Processing > Signal transduction

The transforming growth factor-beta (TGF-beta) family members, which include TGF-betas, activins and bone morphogenetic proteins (BMPs), are structurally related secreted cytokines found in species ranging from worms and insects to mammals. A wide spectrum of cellular functions such as proliferation, apoptosis, differentiation and migration are regulated by TGF-beta family members. TGF-beta family member binds to the Type II receptor and recruits Type I, whereby Type II receptor phosphorylates and activates Type I. The Type I receptor, in turn, phosphorylates receptor-activated Smads ( R-Smads: Smad1, Smad2, Smad3, Smad5, and Smad8). Once phosphorylated, R-Smads associate with the co-mediator Smad, Smad4, and the heteromeric complex then translocates into the nucleus. In the nucleus, Smad complexes activate specific genes through cooperative interactions with other DNA-binding and coactivator (or co-repressor) proteins.

[Interactions and regulation]
* BMP2/BMP4/BMP6 activates BMPR1A/BMPR1B/ACVR1.
* BMPR1A/BMPR1B/ACVR1 activates SMAD1/SMAD5/SMAD9 by phosphorylation.
* BMPR1A/BMPR1B/ACVR1 binds BMPR2/ACVR2A and the complex of HJV + NEO1.
* INHBB activates BMPR1A/BMPR1B/ACVR1.
* The complex of SMAD4 + SMAD1/SMAD5/SMAD9 induces expression of HAMP.
* The complex of Fe3+ + TF activates TFRC.
* TFRC activates the complex of TFR2 + HFE.
* The complex of TFR2 + HFE binds HJV.
* Fe3+ binds TF.
* NEO1 binds HJV.
* RGMB/RGMA binds BMPR1A/BMPR1B/ACVR1.
* SMAD1/SMAD5/SMAD9 activates SMAD4.
* HFE binds TFR2.
* GREM1/GREM2 inhibits GDF7 group (GDF7, AMH, BMP8A, GDF6, BMP2, BMP4, BMP5, BMP6, BMP7, BMP8B, GDF5).
* GDF7 group activates AMHR2/BMPR2.
* NBL1/MICOS10-NBL1 inhibits GDF7 group.
* CHRD inhibits GDF7 group.
* BMP2/BMP4 activates BMPR1A/BMPR1B/ACVR1.
* NOG inhibits GDF7 group.
* BAMBI inhibits BMPR1A/BMPR1B/ACVR1.
* The complex of SMAD4 + SMAD1/SMAD5/SMAD9 induces expression of ID1 group (ID1, ID2, ID3, ID4).
* MAPK1/MAPK3 inhibits SMAD1/SMAD5/SMAD9 and SMAD2/SMAD3.
* SMAD2/SMAD3 activates SMAD4.
* TMEM53 inhibits SMAD1/SMAD5/SMAD9.
* LEMD3 inhibits SMAD1/SMAD5/SMAD9 and SMAD2/SMAD3.
* THBS1 inhibits LTBP1.
* LTBP1 inhibits TGFB1/TGFB2/TGFB3.
* TGFB1/TGFB2/TGFB3 activates TGFBR2.
* TGFBR2 activates RHOA and PPP2CA group (PPP2CA, PPP2CB, PPP2R1A, PPP2R1B).
* PPP2CA group activates RPS6KB1/RPS6KB2 by dephosphorylation.
* RHOA activates ROCK1.
* DCN inhibits TGFB1/TGFB2/TGFB3.
* IFNG indirectly activates SMAD6/SMAD7.
* SMAD6/SMAD7 inhibits SMAD2/SMAD3 and SMAD1/SMAD5/SMAD9.
* SMAD6/SMAD7 binds SMURF1/SMURF2.
* SMURF1/SMURF2 inhibits the complex of TGFBR2 + TGFBR1.
* TNF indirectly activates SMAD6/SMAD7.
* BAMBI inhibits TGFBR1.
* TGFBR1 activates SMAD2/SMAD3 by phosphorylation.
* ZFYVE9/ZFYVE16 dissociates from SMAD2/SMAD3.
* The complex of SMAD4 + SMAD2/SMAD3 activates the complex of TFDP1 + E2F4/E2F5 + RBL1.
* The complex of TFDP1 + E2F4/E2F5 + RBL1 represses expression of MYC.
* MYC inhibits CDKN2B.
* The complex of SKP1 + CUL1 + RBX1 inhibits SMAD2/SMAD3.
* SKI binds the complex of NCOR1 + SKIL + HDAC1/HDAC2 + SIN3A.
* The complex of SKI + NCOR1 + SKIL + HDAC1/HDAC2 + SIN3A inhibits SMAD4.
* FMOD inhibits TGFB1/TGFB2/TGFB3.
* EMP3 binds TGFBR2.
* LRRC32/NRROS activates TGFB1/TGFB2/TGFB3 by binding.
* TGIF2/TGIF1 inhibits SMAD2/SMAD3.
* The complex of SP1 + CREBBP/EP300 induces expression of CDKN2B.
* FST inhibits INHBA group (INHBA, INHBB, INHBC, INHBE).
* INHBA group activates ACVR2A/ACVR2B.
* INHBA group inhibits TGFB1/TGFB2/TGFB3 and NODAL.
* NODAL activates ACVR2A/ACVR2B.
* LEFTY1/LEFTY2 inhibits TGFB1/TGFB2/TGFB3 and NODAL.
* IGSF1 inhibits ACVR1/ACVR1B.
* ACVR1/ACVR1B activates SMAD2/SMAD3 by phosphorylation.
* BAMBI inhibits ACVR1/ACVR1B.
* ACVR1C/ACVR1B activates SMAD2/SMAD3 by phosphorylation.
* The complex of SMAD4 + SMAD2/SMAD3 induces expression of PITX2.

[Genes]
* MICOS10-NBL1 (100532736): MICOS10-NBL1 readthrough [K19558]
* CDKN2B (1030): cyclin dependent kinase inhibitor 2B [K04685]
* FST (10468): follistatin [K04661]
* LEFTY1 (10637): left-right determination factor 1 [K04668]
* ACVR1C (130399): activin A receptor type 1C [K13568; EC 2.7.11.30]
* CREBBP (1387): CREB binding lysine acetyltransferase [K04498; EC 2.3.1.48]
* HJV (148738): hemojuvelin BMP co-receptor [K23100]
* GDF7 (151449): growth differentiation factor 7 [K04664, K20013]
* DCN (1634): decorin [K04660]
* E2F4 (1874): E2F transcription factor 4 [K04682]
* E2F5 (1875): E2F transcription factor 5 [K04682]
* EMP3 (2014): epithelial membrane protein 3 (MAM blood group) [K26257]
* EP300 (2033): EP300 lysine acetyltransferase [K04498; EC 2.3.1.48]
* FBN1 (2200): fibrillin 1 [K06825]
* FMOD (2331): fibromodulin [K08121]
* LEMD3 (23592): LEM domain containing 3 [K19410]
* BAMBI (25805): BMP and activin membrane bound inhibitor [K10162]
* SIN3A (25942): SIN3 transcription regulator family member A [K11644]
* LRRC32 (2615): leucine rich repeat containing 32 [K26316]
* GREM1 (26585): gremlin 1, DAN family BMP antagonist [K23318]
* AMH (268): anti-Mullerian hormone [K04665]
* AMHR2 (269): anti-Mullerian hormone receptor type 2 [K04672; EC 2.7.11.30]
* RGMB (285704): repulsive guidance molecule BMP co-receptor b [K06847]
* HDAC1 (3065): histone deacetylase 1 [K06067; EC 3.5.1.98]
* HDAC2 (3066): histone deacetylase 2 [K06067; EC 3.5.1.98]
* HFE (3077): homeostatic iron regulator [K26535]
* ID1 (3397): inhibitor of DNA binding 1 [K04680]
* ID2 (3398): inhibitor of DNA binding 2 [K04680, K17693]
* ID3 (3399): inhibitor of DNA binding 3 [K04680, K17694]
* ID4 (3400): inhibitor of DNA binding 4 [K04680, K17695]
* IFNG (3458): interferon gamma [K04687]
* BMP8A (353500): bone morphogenetic protein 8a [K16622]
* IGSF1 (3547): immunoglobulin superfamily member 1 [K26168]
* INHBA (3624): inhibin subunit beta A [K04667]
* INHBB (3625): inhibin subunit beta B [K04667, K22687]
* INHBC (3626): inhibin subunit beta C [K04667, K22688]
* NRROS (375387): negative regulator of reactive oxygen species [K26317]
* RHOA (387): ras homolog family member A [K04513]
* GDF6 (392255): growth differentiation factor 6 [K04664, K20012]
* LTBP1 (4052): latent transforming growth factor beta binding protein 1 [K19559]
* SMAD1 (4086): SMAD family member 1 [K04676]
* SMAD2 (4087): SMAD family member 2 [K04500]
* SMAD3 (4088): SMAD family member 3 [K04500, K23605]
* SMAD4 (4089): SMAD family member 4 [K04501]
* SMAD5 (4090): SMAD family member 5 [K16790]
* SMAD6 (4091): SMAD family member 6 [K04677]
* SMAD7 (4092): SMAD family member 7 [K04677, K19631]
* SMAD9 (4093): SMAD family member 9 [K16791]
* MYC (4609): MYC proto-oncogene, bHLH transcription factor [K04377]
* NBL1 (4681): NBL1, DAN family BMP antagonist [K19558]
* NEO1 (4756): neogenin 1 [K06766]
* NODAL (4838): nodal growth differentiation factor [K04666]
* PITX2 (5308): paired like homeodomain 2 [K04686]
* PPP2CA (5515): protein phosphatase 2 catalytic subunit alpha [K04382; EC 3.1.3.16]
* PPP2CB (5516): protein phosphatase 2 catalytic subunit beta [K04382; EC 3.1.3.16]
* PPP2R1A (5518): protein phosphatase 2 scaffold subunit Aalpha [K03456]
* PPP2R1B (5519): protein phosphatase 2 scaffold subunit Abeta [K03456]
* MAPK1 (5594): mitogen-activated protein kinase 1 [K04371; EC 2.7.11.24]
* MAPK3 (5595): mitogen-activated protein kinase 3 [K04371; EC 2.7.11.24]
* RGMA (56963): repulsive guidance molecule BMP co-receptor a [K23096]
* SMURF1 (57154): SMAD specific E3 ubiquitin protein ligase 1 [K04678; EC 2.3.2.26]
* HAMP (57817): hepcidin antimicrobial peptide [K23106]
* RBL1 (5933): RB transcriptional corepressor like 1 [K04681]
* TGIF2 (60436): TGFB induced factor homeobox 2 [K19553]
* ROCK1 (6093): Rho associated coiled-coil containing protein kinase 1 [K04514; EC 2.7.11.39]
* RPS6KB1 (6198): ribosomal protein S6 kinase B1 [K04688; EC 2.7.11.1]
* RPS6KB2 (6199): ribosomal protein S6 kinase B2 [K04688; EC 2.7.11.1]
* GREM2 (64388): gremlin 2, DAN family BMP antagonist [K23318]
* SMURF2 (64750): SMAD specific E3 ubiquitin protein ligase 2 [K04678; EC 2.3.2.26]
* SKI (6497): SKI proto-oncogene [K26503]
* SKIL (6498): SKI like proto-oncogene [K18499]
* BMP2 (650): bone morphogenetic protein 2 [K04662, K21283]
* SKP1 (6500): S-phase kinase associated protein 1 [K03094]
* BMP4 (652): bone morphogenetic protein 4 [K04662]
* BMP5 (653): bone morphogenetic protein 5 [K04663]
* BMP6 (654): bone morphogenetic protein 6 [K16620]
* BMP7 (655): bone morphogenetic protein 7 [K16621]
* BMP8B (656): bone morphogenetic protein 8b [K16622]
* BMPR1A (657): bone morphogenetic protein receptor type 1A [K04673; EC 2.7.11.30]
* BMPR1B (658): bone morphogenetic protein receptor type 1B [K13578; EC 2.7.11.30]
* BMPR2 (659): bone morphogenetic protein receptor type 2 [K04671; EC 2.7.11.30]
* SP1 (6667): Sp1 transcription factor [K04684]
* TF (7018): transferrin [K14736]
* TFDP1 (7027): transcription factor Dp-1 [K04683]
* TFR2 (7036): transferrin receptor 2 [K23910]
* TFRC (7037): transferrin receptor [K06503]
* TGFB1 (7040): transforming growth factor beta 1 [K13375]
* TGFB2 (7042): transforming growth factor beta 2 [K13376]
* TGFB3 (7043): transforming growth factor beta 3 [K13377]
* LEFTY2 (7044): left-right determination factor 2 [K04668]
* TGFBR1 (7046): transforming growth factor beta receptor 1 [K04674; EC 2.7.11.30]
* TGFBR2 (7048): transforming growth factor beta receptor 2 [K04388; EC 2.7.11.30]
* TGIF1 (7050): TGFB induced factor homeobox 1 [K19383]
* THBS1 (7057): thrombospondin 1 [K16857]
* TNF (7124): tumor necrosis factor [K03156]
* TMEM53 (79639): transmembrane protein 53 [K28359]
* THSD4 (79875): thrombospondin type 1 domain containing 4 [K23377]
* GDF5 (8200): growth differentiation factor 5 [K04664]
* INHBE (83729): inhibin subunit beta E [K04667, K22689]
* CUL1 (8454): cullin 1 [K03347]
* CHRD (8646): chordin [K04657]
* ACVR1 (90): activin A receptor type 1 [K04675; EC 2.7.11.30]
* ACVR1B (91): activin A receptor type 1B [K13567; EC 2.7.11.30]
* ACVR2A (92): activin A receptor type 2A [K04670; EC 2.7.11.30]
* NOG (9241): noggin [K04658]
* ACVR2B (93): activin A receptor type 2B [K13596; EC 2.7.11.30]
* ZFYVE9 (9372): zinc finger FYVE-type containing 9 [K04679]
* NCOR1 (9611): nuclear receptor corepressor 1 [K04650]
* ZFYVE16 (9765): zinc finger FYVE-type containing 16 [K04679]
* RBX1 (9978): ring-box 1 [K03868; EC 2.3.2.32]

[Compounds on the reference map, across all species]
Fe3+

[Network elements]
* TGF-beta signaling pathway (N00063): TGFB -> (TGFBR2+TGFBR1) -> (SMAD2,SMAD3) == SMAD4
* BMP9/10 signaling pathway (N01426): BMP9/10 -> ((BMPR2,ACVR2A)+ACVRL1) -> (SMAD1,SMAD5,SMAD9) == SMAD4
* BMP signaling pathway, BMP antagonist (N01428): (NOG,GREM,CHRD,NBL1) -| BMP
* BMP signaling pathway (N01453): BMP -> ((ACVR2A,ACVR2B,BMPR2)+(BMPR1A,BMPR1B,ACVR1)) -> (SMAD1,SMAD5,SMAD9) == SMAD4
* AMH signaling pathway (N01454): AMH -> (AMHR2+(ACVR1,BMPR1A,BMPR1B)) -> (SMAD1,SMAD5,SMAD9) == SMAD4
* BMP15 signaling pathway (N01455): BMP15 -> (BMPR2+BMPR1B) -> (SMAD1,SMAD5,SMAD9) == SMAD4
* Activin signaling pathway (N01456): INHBA -> ((ACVR2A,ACVR2B)+(ACVR1B,ACVR1C)) -> (SMAD2,SMAD3) == SMAD4
* Myostatin signaling pathway (N01457): MSTN -> (ACVR2B+(ACVR1B,TGFBR1)) -> (SMAD1,SMAD5,SMAD9) == SMAD4
* BMP-HAMP signaling pathway (N01458): BMP2/6 -> ((ACVR2B,BMPR2)+(ACVR1,BMPR1A) -> (SMAD1,SMAD5,SMAD9) == SMAD4 => HAMP
* Nodal signaling pathway (N01459): NODAL -> ((ACVR2A,ACVR2B)+(ACVR1B,ACVR1C)) -> (SMAD2,SMAD3) == SMAD4
* Plasmin mediated activation of latent TGF-beta (N01460): PLG -> FBN1 == LTBP1/3/4 // TGFB
* BMP9/10 signaling pathway, BMP9/10 coreceptor (N01462): ENG -> ((BMPR2,ACVR2A)+ACVRL1)

[Drugs]
* Etanercept (USAN/INN); Pirfenidone (JAN/USAN/INN); Adalimumab (USAN/INN); Infliximab (USAN/INN); Certolizumab pegol (USAN/INN); Golimumab (USAN/INN); Nerelimomab (USAN/INN); Onercept (USAN/INN); Pegsunercept (USAN); Belagenpumatucel-L (USAN); Afelimomab (INN); Terameprocol (INN/USAN); Fresolimumab (USAN/INN); Sotatercept (USAN/INN); Ozoralizumab (USAN); Galunisertib (USAN/INN); Elezanumab (USAN/INN); Luspatercept (USAN/INN); Opinercept (INN); Bintrafusp alfa (USAN/INN); Rusfertide (USAN); Zilurgisertib (USAN/INN); Zilurgisertib fumarate (USAN); Unasnemab (USAN/INN); Fidrisertib (USAN/INN); Livmoniplimab (USAN/INN); Linavonkibart (USAN/INN); Tividenofusp alfa (USAN/INN); Elritercept (USAN/INN); Cibotercept (USAN/INN); Zeleciment (USAN/INN); Delpacibart (USAN/INN)

[Related pathways]
* MAPK signaling pathway; Cell cycle; Ubiquitin mediated proteolysis; Apoptosis

[References]
* Shi Y and Massague J. Mechanisms of TGF-beta signaling from cell membrane to the nucleus. Cell 113:685-700 (2003) doi:10.1016/S0092-8674(03)00432-X
* Derynck R and Zhang YE. Smad-dependent and Smad-independent pathways in TGF-beta family signalling. Nature 425:577-84 (2003) doi:10.1038/nature02006
* Massague J. How cells read TGF-beta signals. Nat Rev Mol Cell Biol 1:169-78 (2000) doi:10.1038/35043051
* Siegel PM and Massague J. Cytostatic and apoptotic actions of TGF-beta in homeostasis and cancer. Nat Rev Cancer 3:807-21 (2003) doi:10.1038/nrc1208
* Shimasaki S et al. The bone morphogenetic protein system in mammalian reproduction. Endocr Rev 25:72-101 (2004) doi:10.1210/er.2003-0007
* De Robertis EM et al. The establishment of Spemann's organizer and patterning of the vertebrate embryo. Nat Rev Genet 1:171-81 (2000) doi:10.1038/35042039
* Gumienny TL and Padgett RW. The other side of TGF-beta superfamily signal regulation: thinking outside the cell. Trends Endocrinol Metab 13:295-9 (2002) doi:10.1016/S1043-2760(02)00615-X
* Hamada H et al. Establishment of vertebrate left-right asymmetry. Nat Rev Genet 3:103-13 (2002) doi:10.1038/nrg732
* Chang H et al. Genetic analysis of the mammalian transforming growth factor-beta superfamily. Endocr Rev 23:787-823 (2002) doi:10.1210/er.2002-0003
* Morita K et al. Regulation of body length and male tail ray pattern formation of Caenorhabditis elegans by a member of TGF-beta family. Development 126:1337-47 (1999)
* Krishna S et al. Specificity of TGFbeta signaling is conferred by distinct type I receptors and their associated SMAD proteins in Caenorhabditis elegans. Development 126:251-60 (1999) PMID:9847239
* Chen Y et al. ALK4 functions as a receptor for multiple TGF beta-related ligands to regulate left-right axis determination and mesoderm induction in Xenopus. Dev Biol 268:280-94 (2004) doi:10.1016/j.ydbio.2003.12.035
* Onichtchouk D et al. Silencing of TGF-beta signalling by the pseudoreceptor BAMBI. Nature 401:480-5 (1999) doi:10.1038/46794
* Yan X et al. Human BAMBI cooperates with Smad7 to inhibit transforming growth factor-beta signaling. J Biol Chem 284:30097-104 (2009) doi:10.1074/jbc.M109.049304
* Hildebrand A et al. Interaction of the small interstitial proteoglycans biglycan, decorin and fibromodulin with transforming growth factor beta. Biochem J 302 ( Pt 2):527-34 (1994) PMID:8093006
* Soo C et al. Differential expression of fibromodulin, a transforming growth factor-beta modulator, in fetal skin development and scarless repair. Am J Pathol 157:423-33 (2000) doi:10.1016/s0002-9440(10)64555-5
* Anderson GJ and Frazer DM. Iron metabolism meets signal transduction. Nat Genet 38:503-4 (2006) doi:10.1038/ng0506-503
* Canali S et al. Activin B Induces Noncanonical SMAD1/5/8 Signaling via BMP Type I Receptors in Hepatocytes: Evidence for a Role in Hepcidin Induction by Inflammation in Male Mice. Endocrinology 157:1146-62 (2016) doi:10.1210/en.2015-1747
* Ganz T and Nemeth E. Iron homeostasis in host defence and inflammation. Nat Rev Immunol 15:500-10 (2015) doi:10.1038/nri3863
* Babitt JL et al. Repulsive guidance molecule (RGMa), a DRAGON homologue, is a bone morphogenetic protein co-receptor. J Biol Chem 280:29820-7 (2005) doi:10.1074/jbc.M503511200
* Samad TA et al. DRAGON, a bone morphogenetic protein co-receptor. J Biol Chem 280:14122-9 (2005) doi:10.1074/jbc.M410034200
* Vogt AS et al. On Iron Metabolism and Its Regulation. Int J Mol Sci 22:ijms22094591 (2021) doi:10.3390/ijms22094591
* Ikushima H and Miyazono K. TGFbeta signalling: a complex web in cancer progression. Nat Rev Cancer 10:415-24 (2010) doi:10.1038/nrc2853
* Wu M et al. The roles and regulatory mechanisms of TGF-beta and BMP signaling in bone and cartilage development, homeostasis and disease. Cell Res 34:101-123 (2024) doi:10.1038/s41422-023-00918-9
